Curated chemical-gene interactions, Comparative Toxicogenomics Database
Organism: Rattus norvegicus

The compound results in increased activity of protein:
- Ahr (PMID 17941746)

Compound: 2-methylnaphthalene (MeSH C027384)
